Ubiquinone biosynthesis in Lachancea thermotolerans (strain ATCC 56472 / CBS 6340 / NRRL Y-8284) (Yeast) (Kluyveromyces thermotolerans)

Class: Cofactor biosynthesis

Member: Ubiquinone biosynthesis protein COQ4, mitochondrial, gene COQ4 (KLTH0F08184g), UniProt C5DKX0, EC 4.1.1.130
  a 4-hydroxy-3-methoxy-5-(all-trans-polyprenyl)benzoate + H(+) = a 2-methoxy-6-(all-trans-polyprenyl)phenol + CO2 [RHEA:81179]
  Cofactors: Zn(2+)
  Location: Mitochondrion inner membrane; Peripheral membrane protein; Matrix side
  Function: Lyase that catalyzes the C1-decarboxylation of 4-hydroxy-3-methoxy-5-(all-trans-polyprenyl)benzoic acid into 2-methoxy-6-(all-trans-polyprenyl)phenol during ubiquinone biosynthesis.
  Evidence for the pathway: by sequence model
